YNCP0004C (SGD:S000006561)
Organism: Saccharomyces cerevisiae S288C
Type: Gene Ontology causal activity model

Annotated activities:
- YNCP0004C acts in translational elongation [curator inference: PMID 9023104]
- YNCP0004C has triplet codon-amino acid adaptor activity [match to sequence model: PMID 9023104]
Other statements:
- YNCP0004C (located in cytosol) [curator inference: PMID 9023104]